RHEA:41396: 1-O-hexadecyl-2-acetyl-sn-glycero-3-phosphocholine + a 1-O-(1Z-alkenyl)-sn-glycero-3-phosphoethanolamine = 1-O-(1Z-alkenyl)-2-acetyl-sn-glycero-3-phosphoethanolamine + 1-O-hexadecyl-sn-glycero-3-phosphocholine

Left side:
- 1-O-hexadecyl-2-acetyl-sn-glycero-3-phosphocholine [2-O-acetyl-1-O-hexadecyl-sn-glycero-3-phosphocholine]: CHEBI:44811; formula C26H54NO7P, charge 0; SMILES CCCCCCCCCCCCCCCCOC[C@H](COP(=O)([O-])OCC[N+](C)(C)C)OC(C)=O
- a 1-O-(1Z-alkenyl)-sn-glycero-3-phosphoethanolamine [1-(Z)-alk-1-enyl-sn-glycero-3-phosphoethanolamine zwitterion]: CHEBI:77288; formula C7H15NO6PR, charge 0; SMILES */C=C\OC[C@@H](O)COP(=O)([O-])OCC[NH3+]
Right side:
- 1-O-(1Z-alkenyl)-2-acetyl-sn-glycero-3-phosphoethanolamine [1-(Z)-alk-1-enyl-2-acetyl-sn-glycero-3-phosphoethanolamine zwitterion]: CHEBI:78419; formula C9H17NO7PR, charge 0; SMILES */C=C\OC[C@H](COP(=O)([O-])OCC[NH3+])OC(C)=O
- 1-O-hexadecyl-sn-glycero-3-phosphocholine [lysophosphatidylcholine O-16:0/0:0]: CHEBI:64496; formula C24H52NO6P, charge 0; SMILES CCCCCCCCCCCCCCCCOC[C@@H](O)COP(=O)([O-])OCC[N+](C)(C)C
Reaction SMILES (left to right): CCCCCCCCCCCCCCCCOC[C@H](COP(=O)([O-])OCC[N+](C)(C)C)OC(C)=O.*/C=C\OC[C@@H](O)COP(=O)([O-])OCC[NH3+]>>*/C=C\OC[C@H](COP(=O)([O-])OCC[NH3+])OC(C)=O.CCCCCCCCCCCCCCCCOC[C@@H](O)COP(=O)([O-])OCC[N+](C)(C)C
Status: approved, chemically balanced.
Gene Ontology function: GO:0047179 platelet-activating factor acetyltransferase activity
Specific form of: a 1-organyl-2-lyso-sn-glycero-3-phospholipid + a 1-O-alkyl-2-acetyl-sn-glycero-3-phosphocholine = a 1-organyl-2-acetyl-sn-glycero-3-phospholipid + a 1-O-alkyl-sn-glycero-3-phosphocholine (RHEA:11048)

Enzymes curated in Swiss-Prot (4 proteins, 4 organisms):
- Rattus norvegicus (Rat): Pafah2, Platelet-activating factor acetylhydrolase 2, cytoplasmic (P83006; physiological direction left-to-right; experimental; PMID:10085103)
- Bos taurus (Bovine): PAFAH2, Platelet-activating factor acetylhydrolase 2, cytoplasmic (P79106; physiological direction left-to-right; by similarity)
- Homo sapiens (Human): PAFAH2, Platelet-activating factor acetylhydrolase 2, cytoplasmic (Q99487; physiological direction left-to-right; by similarity)
- Mus musculus (Mouse): Pafah2, Platelet-activating factor acetylhydrolase 2, cytoplasmic (Q8VDG7; physiological direction left-to-right; by similarity)

Literature: PMID:10085103
